One subsystem of iECED1_1282, a genome-scale metabolic model of Escherichia coli ED1a: 176 reactions and 149 genes.

- Acetoacetate + Acetyl-CoA → Acetoacetyl-CoA + Acetate in the cytosol. Acetyl-CoA:acetoacetyl-CoA transferase (EC 2.8.3.9, 2.8.3.8), encoded by atoD [ECED1_2687] and atoA [ECED1_2688]. Rhea 27809, 27807; KEGG R01359; MetaNetX MNXR95193.
- N-acetylmuramate 6-phosphate + H2O → N-Acetyl-D-glucosamine 6-phosphate + D-Lactate in the cytosol. N-acetylmuramate 6-phosphate hydrolase (EC 4.2.1.126), encoded by yfeU [ECED1_2870]. Rhea 26411, 26410; KEGG R08555; MetaNetX MNXR95273.
- N-Acetyl-D-glucosamine 6-phosphate + H2O → Acetate + D-Glucosamine 6-phosphate in the cytosol. N-acetylglucosamine-6-phosphate deacetylase (EC 3.5.1.25), encoded by nagA [ECED1_0658]. Rhea 22936, 22938; KEGG R02059; MetaNetX MNXR95528.
- D-Glucosamine 6-phosphate + H2O → D-Fructose 6-phosphate + Ammonium in the cytosol. Glucosamine-6-phosphate deaminase (EC 3.5.99.6), encoded by nagB [ECED1_0659]. KEGG R00765; MetaNetX MNXR99905.
- Allulose 6-phosphate ⇌ D-Fructose 6-phosphate in the cytosol. Allulose 6-phosphate epimerase (EC 5.1.3.-), encoded by alsE [ECED1_4819]. KEGG R09031; MetaNetX MNXR95774.
- D-Fructose 6-phosphate + H2O → D-Fructose + Phosphate in the cytosol. D-fructose 6-phosphate phosphatase, encoded by ybiV [ECED1_0786]. MetaNetX MNXR99077.
- ATP + D-Fructose → ADP + D-Fructose 6-phosphate + H+ in the cytosol. Hexokinase (D-fructose:ATP) (EC 2.7.1.1, 2.7.1.4), encoded by mak [ECED1_0417]. KEGG R00867; MetaNetX MNXR100614.
- D-Mannose 6-phosphate ⇌ D-Fructose 6-phosphate in the cytosol. Mannose-6-phosphate isomerase (EC 5.3.1.8), encoded by manA [ECED1_1812]. KEGG R01819; MetaNetX MNXR101382.
- NAD+ + D-Sorbitol 6-phosphate ⇌ D-Fructose 6-phosphate + H+ + NADH in the cytosol. Sorbitol-6-phosphate dehydrogenase (EC 1.1.1.140), encoded by srlD [ECED1_3154]. Rhea 19840, 19839; KEGG R05607; MetaNetX MNXR104285.
- D-Mannitol 1-phosphate + NAD+ ⇌ D-Fructose 6-phosphate + H+ + NADH in the cytosol. Mannitol-1-phosphate 5-dehydrogenase (EC 1.1.1.17), encoded by mtlD [ECED1_4282]. Rhea 19664, 19663; KEGG R02703; MetaNetX MNXR101311.
- D-Glucose ⇌ D-Fructose in the cytosol. Xylose isomerase (EC 5.3.1.5), encoded by xylA [ECED1_4250]. Rhea 28546, 28547; KEGG R00307; MetaNetX MNXR105254.
- N-Acetyl-D-mannosamine 6-phosphate ⇌ N-Acetyl-D-glucosamine 6-phosphate in the cytosol. N-acetylmannosamine 6-phosphate epimerase (EC 5.1.3.9), encoded by nanE [ECED1_3874]. Rhea 25259, 25257; KEGG R02087; MetaNetX MNXR95804.
- N-Acetylneuraminate → N-Acetyl-D-mannosamine + Pyruvate in the cytosol. N-Acetylneuraminate lyase (EC 4.1.3.3), encoded by nanA [ECED1_3876]. Rhea 23297, 23298; KEGG R01811; MetaNetX MNXR95296.
- N-Acetyl-D-mannosamine + ATP → N-Acetyl-D-mannosamine 6-phosphate + ADP + H+ in the cytosol. N-acetyl-D-mannosamine kinase (EC 2.7.1.60), encoded by nanK [ECED1_3873]. Rhea 25253, 25256; KEGG R02705; MetaNetX MNXR95805.
- 2-Dehydro-3-deoxy-D-galactonate 6-phosphate ⇌ Glyceraldehyde 3-phosphate + Pyruvate in the cytosol. 2-dehydro-3-deoxy-6-phosphogalactonate aldolase (EC 4.1.2.21, 4.1.2.55), encoded by dgoA [ECED1_4384]. Rhea 24464, 24466; KEGG R01064; MetaNetX MNXR97220.
- D-Tagatose 1,6-biphosphate ⇌ Dihydroxyacetone phosphate + Glyceraldehyde 3-phosphate in the cytosol. Tagatose-bisphosphate aldolase (EC 4.1.2.40), encoded by kbaZ [ECED1_3794] and kbaY [ECED1_3801]. Rhea 22949, 22950; KEGG R01069; MetaNetX MNXR104798.
- L-Fuculose 1-phosphate ⇌ Dihydroxyacetone phosphate + L-Lactaldehyde in the cytosol. L-fuculose 1-phosphate aldolase (EC 4.1.2.17), encoded by ygbL [ECED1_3191] or fucA [ECED1_3253]. Rhea 12934, 12936; KEGG R02262; MetaNetX MNXR99470.
- Glycerol 3-phosphate + NADP+ ⇌ Dihydroxyacetone phosphate + H+ + NADPH in the cytosol. Glycerol-3-phosphate dehydrogenase (NADP) (EC 1.1.1.94), encoded by gpsA [ECED1_4294]. Rhea 11096, 11099; KEGG R00844; MetaNetX MNXR99877.
- L-Rhamnulose 1-phosphate ⇌ Dihydroxyacetone phosphate + L-Lactaldehyde in the cytosol. Rhamnulose-1-phosphate aldolase (EC 4.1.2.19), encoded by rhaD [ECED1_4603]. Rhea 19689, 19691; KEGG R02263; MetaNetX MNXR104043.
- H2O + L-Lactaldehyde + NAD+ → 2 H+ + L-Lactate + NADH in the cytosol. Lactaldehyde dehydrogenase (EC 1.2.1.22), encoded by aldA [ECED1_1573]. Rhea 14279, 14277; KEGG R01446; MetaNetX MNXR101018.
- H+ + L-Lactaldehyde + NADH ⇌ (S)-Propane-1,2-diol + NAD+ in the cytosol. Lacaldehyde reductase (S-propane-1,2-diol forming) (EC 1.1.1.77), encoded by fucO [ECED1_3252]. Rhea 15936, 15935; KEGG R02258; MetaNetX MNXR95714.
- Methylisocitrate ⇌ Pyruvate + Succinate in the cytosol. Methylisocitrate lyase (EC 4.1.3.30), encoded by prpB [ECED1_0364]. Rhea 16812, 16811; KEGG R00409; MetaNetX MNXR101415.
- Propanoyl-CoA + Succinate → Propionate (n-C3:0) + Succinyl-CoA in the cytosol. Propanoyl-CoA: succinate CoA-transferase (EC 2.8.3.1), encoded by scpA. MetaNetX MNXR103103.
- ATP + CoA + Propionate (n-C3:0) → ADP + Phosphate + Propanoyl-CoA in the cytosol. Acetate-CoA ligase (ADP-forming) (EC 6.2.1.13), encoded by acs [ECED1_4797]. MetaNetX MNXR95221.
- H2O + Oxaloacetate + Propanoyl-CoA → 2-Methylcitrate + CoA + H+ in the cytosol. 2-methylcitrate synthase (EC 2.3.3.5), encoded by prpC [ECED1_0365]. Rhea 23781, 23780; KEGG R00931; MetaNetX MNXR101417.
- 2-Methylcitrate → Cis-2-Methylaconitate + H2O in the cytosol. 2-methylcitrate dehydratase (EC 4.2.1.79), encoded by prpD [ECED1_0366]. Rhea 17725, 17728; KEGG R04424; MetaNetX MNXR101413.
- Cis-2-Methylaconitate + H2O ⇌ Methylisocitrate in the cytosol. 2-methylisocitrate dehydratase (EC 4.2.1.99), encoded by acnB [ECED1_0122]. Rhea 17943, 17944; KEGG R04425; MetaNetX MNXR101580.
- Phosphate + Propanoyl-CoA → CoA + Propanoyl phosphate in the cytosol. Phosphate acetyltransferase (EC 2.3.1.8, 2.3.1.222), encoded by pta [ECED1_2761]. Rhea 28046, 28049; KEGG R00921; MetaNetX MNXR102416.
- ADP + Propanoyl phosphate ⇌ ATP + Propionate (n-C3:0) in the cytosol. Propionate kinase (EC 2.7.2.15), encoded by tdcD [ECED1_3780]. MetaNetX MNXR95897.
- Succinyl-CoA → (S)-Methylmalonyl-CoA in the cytosol. Methylmalonyl-CoA mutase, encoded by scpA. MetaNetX MNXR101660.
- Succinyl-CoA → (R)-Methylmalonyl-CoA in the cytosol. Methylmalonyl-CoA mutase (EC 5.4.99.2), encoded by scpA. Rhea 22891, 22888; KEGG R00833; MetaNetX MNXR101661.
- D-Ribulose 5-phosphate ⇌ D-Arabinose 5-phosphate in the cytosol. Arabinose-5-phosphate isomerase (EC 5.3.1.13), encoded by kdsD [ECED1_3855] or gutQ [ECED1_3157]. Rhea 23105, 23107; KEGG R01530; MetaNetX MNXR95132.
- 1,4-alpha-D-glucan → Maltohexaose in the cytosol. Alpha-amylase, encoded by amyA [ECED1_2192]. MetaNetX MNXR95153.
- Maltose + Maltohexaose → D-Glucose + Maltoheptaose in the cytosol. Amylomaltase (maltohexaose) (EC 2.4.1.25), encoded by malQ [ECED1_4077]. MetaNetX MNXR95803.
- Acetyl-CoA + D-Glucose ⇌ 6-Acetyl-D-glucose + CoA in the cytosol. D-glucose O-acetyltransferase (EC 2.3.1.79), encoded by maa [ECED1_0482]. MetaNetX MNXR143129.
- H2O + Maltoheptaose → D-Glucose + Maltohexaose in the cytosol. Maltodextrin glucosidase (maltoheptaose) (EC 3.2.1.20), encoded by malZ [ECED1_0426]. MetaNetX MNXR101623.
- H2O + Maltohexaose → D-Glucose + Maltopentaose in the cytosol. Maltodextrin glucosidase (maltohexaose) (EC 3.2.1.20), encoded by malZ [ECED1_0426]. MetaNetX MNXR101622.
- Maltose + Maltopentaose → D-Glucose + Maltohexaose in the cytosol. Amylomaltase (maltopentaose) (EC 2.4.1.25), encoded by malQ [ECED1_4077]. MetaNetX MNXR95802.
- Maltohexaose + Phosphate ⇌ D-Glucose 1-phosphate + Maltopentaose in the cytosol. Maltodextrin phosphorylase (maltohexaose) (EC 2.4.1.1), encoded by malP [ECED1_4078]. Rhea 29683, 29684; MetaNetX MNXR101633.
- Maltopentaose + Phosphate ⇌ D-Glucose 1-phosphate + Maltotetraose in the cytosol. Maltodextrin phosphorylase (maltopentaose) (EC 2.4.1.1), encoded by malP [ECED1_4078]. Rhea 29650, 29647; MetaNetX MNXR101632.
- Maltoheptaose + Phosphate ⇌ D-Glucose 1-phosphate + Maltohexaose in the cytosol. Maltodextrin phosphorylase (maltoheptaose) (EC 2.4.1.1), encoded by malP [ECED1_4078]. MetaNetX MNXR101634.
- D-Glucose 1-phosphate ⇌ D-Glucose 6-phosphate in the cytosol. Phosphoglucomutase (EC 5.4.2.2, 5.4.2.8, 5.4.2.5), encoded by yqaB [ECED1_3144] or pgm [ECED1_0670]. KEGG R08639; MetaNetX MNXR102548.
- D-Glucose 6-phosphate + UDPglucose → H+ + Alpha,alpha'-Trehalose 6-phosphate + UDP in the cytosol. Alpha,alpha-trehalose-phosphate synthase (UDP-forming) (EC 2.4.1.15), encoded by otsA [ECED1_2162]. Rhea 18890, 18891; KEGG R00836, R06043; MetaNetX MNXR143415.
- H2O + Alpha,alpha'-Trehalose 6-phosphate → D-Glucose 6-phosphate + D-Glucose in the cytosol. Trehalose-6-phosphate hydrolase (EC 3.2.1.93, 3.2.1.122), encoded by treC [ECED1_5094]. Rhea 23009, 23010; KEGG R06113, R00837; MetaNetX MNXR104925.
- H2O + Alpha,alpha'-Trehalose 6-phosphate → Phosphate + Trehalose in the cytosol. Trehalose-phosphatase (EC 3.1.3.12), encoded by otsB [ECED1_2163]. Rhea 23420, 23423; KEGG R02778, R06228; MetaNetX MNXR104926.
- H2O + Trehalose → 2 D-Glucose in the cytosol. Alpha,alpha-trehalase (EC 3.2.1.28), encoded by treF [ECED1_4197]. Rhea 20868, 20869; KEGG R00010, R06103; MetaNetX MNXR95163.
- Alpha-D-Galactose 1-phosphate + UDPglucose ⇌ D-Glucose 1-phosphate + UDPgalactose in the cytosol. UDPglucose--hexose-1-phosphate uridylyltransferase (EC 2.7.7.12), encoded by galT [ECED1_0719]. Rhea 13989, 13991; KEGG R00955; MetaNetX MNXR143436.
- UDPglucose ⇌ UDPgalactose in the cytosol. UDPglucose 4-epimerase (EC 5.1.3.2), encoded by galE [ECED1_0720]. Rhea 22170, 22168; KEGG R00291; MetaNetX MNXR143428.
- Maltose + Maltotetraose → D-Glucose + Maltopentaose in the cytosol. Amylomaltase (maltotetraose) (EC 2.4.1.25), encoded by malQ [ECED1_4077]. MetaNetX MNXR95801.
- H2O + Maltopentaose → D-Glucose + Maltotetraose in the cytosol. Maltodextrin glucosidase (maltopentaose) (EC 3.2.1.20, 3.2.1.74), encoded by malZ [ECED1_0426]. MetaNetX MNXR101621.
- H2O + Maltotetraose → D-Glucose + Maltotriose in the cytosol. Maltodextrin glucosidase (maltotetraose), encoded by malZ [ECED1_0426]. MetaNetX MNXR101620.
- Maltose + Maltotriose → D-Glucose + Maltotetraose in the cytosol. Amylomaltase (maltotriose) (EC 2.4.1.25), encoded by malQ [ECED1_4077]. MetaNetX MNXR95800.
- H2O + Maltotriose → D-Glucose + Maltose in the cytosol. Maltodextrin glucosidase (maltotriose) (EC 3.2.1.20), encoded by malZ [ECED1_0426]. MetaNetX MNXR101619.
- Acetyl-CoA + Maltose ⇌ Acetyl-maltose + CoA in the cytosol. Maltose O-acetyltransferase (EC 2.3.1.79), encoded by maa [ECED1_0482]. KEGG R01556, R06251; MetaNetX MNXR101351.
- 1,4-alpha-D-glucan → Maltohexaose in the periplasm. Alpha-amylase (periplasm), encoded by malS [ECED1_4259]. MetaNetX MNXR95153.
- Adenosine + H2O → Adenine + D-Ribose in the cytosol. Adenosine hydrolase (EC 3.2.2.8, 3.2.2.7, 3.2.2.1), encoded by rihC [ECED1_0027]. Rhea 18672, 18671; KEGG R01245; MetaNetX MNXR95459.
- ATP + D-Ribose → ADP + H+ + Alpha-D-Ribose 5-phosphate in the cytosol. Ribokinase (EC 2.7.1.15), encoded by rbsK [ECED1_4442]. MetaNetX MNXR103431.
- Alpha-D-Ribose 1-phosphate ⇌ Alpha-D-Ribose 5-phosphate in the cytosol. Phosphopentomutase (EC 5.4.2.7, 5.4.2.2), encoded by yhfW [ECED1_4038] or deoB [ECED1_5254]. MetaNetX MNXR103115.
- H2O + Alpha-D-Ribose 5-phosphate → Phosphate + D-Ribose in the cytosol. Ribose 5-phosphate phosphatase, encoded by ybiV [ECED1_0786]. MetaNetX MNXR103410.
- D-Glyceraldehyde + H+ + NADH ⇌ Glycerol + NAD+ in the cytosol. Alcohol dehydrogenase (glycerol) (EC 1.1.1.72, 1.1.1.21), encoded by frmA [ECED1_0384]. Rhea 30029, 30027; KEGG R01036; MetaNetX MNXR95709.
- Glycerol + NAD+ → Dihydroxyacetone + H+ + NADH in the cytosol. Glycerol dehydrogenase (EC 1.1.1.6), encoded by gldA [ECED1_4651]. Rhea 13770, 13772; KEGG R01034; MetaNetX MNXR100326.
- Dihydroxyacetone + Phosphoenolpyruvate → Dihydroxyacetone phosphate + Pyruvate in the cytosol. Dihydroxyacetone phosphotransferase (EC 2.7.1.121), encoded by dhaK [ECED1_1348] and dhaL [ECED1_1347] and dhaH [ECED1_1346] and ptsH [ECED1_2859] and ptsI [ECED1_2860]. Rhea 18383, 18382; KEGG R01012; MetaNetX MNXR97364.
- ATP + Glycerol → ADP + Glycerol 3-phosphate + H+ in the cytosol. Glycerol kinase (EC 2.7.1.30), encoded by glpK [ECED1_4628]. Rhea 21644, 21645; KEGG R00847; MetaNetX MNXR100348.
- Glycerol 3-phosphate + H2O → Glycerol + Phosphate in the cytosol. Glycerol-3-phosphatase (EC 3.1.3.2, 3.1.3.21), encoded by ybiV [ECED1_0786]. KEGG R00841; MetaNetX MNXR99894.
- H2O + NADP+ + Propanal → 2 H+ + NADPH + Propionate (n-C3:0) in the cytosol. Aldehyde dehydrogenase (propanal, NADP), encoded by aldB [ECED1_4273]. MetaNetX MNXR95754.
- Butanal + H2O + NAD+ → Butyrate (n-C4:0) + 2 H+ + NADH in the cytosol. Aldehyde dehydrogenase (butanal, NAD), no gene assigned. MetaNetX MNXR95755.
- Acetyl-CoA + Butyrate (n-C4:0) → Acetate + Butanoyl-CoA in the cytosol. Acetyl-CoA:butyrate-CoA transferase (EC 2.8.3.8), encoded by atoD [ECED1_2687] and atoA [ECED1_2688]. MetaNetX MNXR96217.
- D-Allose + ATP → ADP + D-Allose 6-phosphate + H+ in the cytosol. Allose kinase (EC 2.7.1.55), encoded by alsK [ECED1_4818]. KEGG R03576; MetaNetX MNXR95765.
- D-Allose 6-phosphate ⇌ Allulose 6-phosphate in the cytosol. Allose 6-phosphate isomerase (EC 5.3.1.6), encoded by rpiB [ECED1_4824]. Rhea 28430, 28433; KEGG R09030; MetaNetX MNXR95766.
- Allantoate + 2 H2O + 2 H+ → CO2 + 2 Ammonium + (-)-Ureidoglycolate in the cytosol. Allantoate amidohydrolase (EC 3.5.3.9), encoded by allC [ECED1_0535]. Rhea 32279, 32281; MetaNetX MNXR95768.
- NAD+ + (-)-Ureidoglycolate → H+ + NADH + Oxalureate in the cytosol. Ureidoglycolate dehydrogenase (EC 1.1.1.154, 1.1.1.350), encoded by allD [ECED1_0536]. Rhea 15330, 15331; KEGG R02935; MetaNetX MNXR105152.
- D-Altronate → 2-Dehydro-3-deoxy-D-gluconate + H2O in the cytosol. Altronate hydrolase (EC 4.2.1.7), encoded by uxaA [ECED1_3758]. Rhea 15959, 15960; KEGG R01540; MetaNetX MNXR138045.
- 2-Dehydro-3-deoxy-D-gluconate + ATP → 2-Dehydro-3-deoxy-D-gluconate 6-phosphate + ADP + H+ in the cytosol. 2-dehydro-3-deoxygluconokinase (EC 2.7.1.45, 2.7.1.178), encoded by kdgK [ECED1_4204]. Rhea 14799, 14797; KEGG R01541; MetaNetX MNXR138209.
- L-ascorbate-6-phosphate + H2O → 3-keto-L-gulonate-6-phosphate + H+ in the cytosol. L-ascorbate 6-phosphate lactonase (EC 3.1.1.-), encoded by ulaG [ECED1_4979]. Rhea 28803, 28804; KEGG R07677; MetaNetX MNXR138067.
- 3-keto-L-gulonate-6-phosphate + H+ → CO2 + L-Xylulose 5-phosphate in the cytosol. 3-keto-L-gulonate 6-phosphate decarboxylase (EC 4.1.1.85), encoded by ulaD [ECED1_4983] or sgbH [ECED1_4270]. Rhea 14353, 14356; KEGG R07125; MetaNetX MNXR100935.
- L-Xylulose 5-phosphate → L-Ribulose 5-phosphate in the cytosol. L-xylulose 5-phosphate 3-epimerase (EC 5.-.-.-, 5.1.3.22), encoded by ulaE [ECED1_5047]. Rhea 18498, 18500; KEGG R03244; MetaNetX MNXR105224.
- L-Ribulose 5-phosphate ⇌ D-Xylulose 5-phosphate in the cytosol. L-ribulose-phosphate 4-epimerase (EC 5.1.3.4), encoded by ulaF [ECED1_5048] or sgbE [ECED1_4272] or araD [ECED1_0060]. Rhea 22370, 22371; KEGG R05850; MetaNetX MNXR103434.
- L-Arabinose ⇌ L-Ribulose in the cytosol. L-arabinose isomerase (EC 5.3.1.4, 5.3.1.5), encoded by araA [ECED1_0061]. MetaNetX MNXR95922.
- ATP + L-Ribulose → ADP + H+ + L-Ribulose 5-phosphate in the cytosol. L-ribulokinase (L-ribulose) (EC 2.7.1.16), encoded by araB [ECED1_0062]. Rhea 22075, 22072; KEGG R02439; MetaNetX MNXR103433.
- 3-hydroxycinnamic acid + H+ + NADH + O2 → 2,3-dihydroxicinnamic acid + H2O + NAD+ in the cytosol. 3-hydroxycinnamate hydroxylase (EC 1.14.13.127), encoded by mhpA [ECED1_0375]. Rhea 27849, 27847; KEGG R06787; MetaNetX MNXR94893.
- 2,3-dihydroxicinnamic acid + O2 → H+ + 2-hydroxy-6-ketononatrienedioate in the cytosol. 2,3-dihydroxycinnamate 1,2-dioxygenase (EC 1.13.11.16), encoded by mhpB [ECED1_0376]. KEGG R06788; MetaNetX MNXR97379.
- H2O + 2-hydroxy-6-ketononatrienedioate → Fumarate + H+ + 2-Oxopent-4-enoate in the cytosol. 2-hydroxy-6-ketononotrienedioate hydrolase (EC 3.7.1.14), encoded by mhpC [ECED1_0377]. MetaNetX MNXR138519.
- H2O + 2-Oxopent-4-enoate → 4-Hydroxy-2-oxopentanoate in the cytosol. 2-oxopent-4-enoate hydratase (EC 4.2.1.80), encoded by mhpD [ECED1_0378]. Rhea 22582, 22581; MetaNetX MNXR126136.
- 4-Hydroxy-2-oxopentanoate → Acetaldehyde + Pyruvate in the cytosol. 4-hydroxy-2-oxopentanoate aldolase (EC 4.1.3.39, 4.1.2.n4), encoded by mhpE [ECED1_0380]. KEGG R00750; MetaNetX MNXR100679.
- Acetaldehyde + H2O + NADP+ → Acetate + 2 H+ + NADPH in the cytosol. Aldehyde dehydrogenase (acetaldehyde, NADP) (EC 1.2.1.4, 1.2.1.-, 1.2.1.5), encoded by aldB [ECED1_4273]. Rhea 25298, 25300; KEGG R00711; MetaNetX MNXR95750.
- 3-(3-hydroxy-phenyl)propionate + H+ + NADH + O2 → 3-(2,3-Dihydroxyphenyl)propanoate + H2O + NAD+ in the cytosol. 3-(3-hydroxy-phenyl)propionate hydroxylase (EC 1.14.13.127), encoded by mhpA [ECED1_0375]. Rhea 24786, 24787; KEGG R06786; MetaNetX MNXR94903.
- 3-(2,3-Dihydroxyphenyl)propanoate + O2 → H+ + 2-Hydroxy-6-oxonona-2,4-diene-1,9-dioate in the cytosol. 2,3-dihydroxypheylpropionate 1,2-dioxygenase (EC 1.13.11.16), encoded by mhpB [ECED1_0376]. Rhea 23840, 23843; KEGG R04376; MetaNetX MNXR100695.
- H2O + 2-Hydroxy-6-oxonona-2,4-diene-1,9-dioate → H+ + 2-Oxopent-4-enoate + Succinate in the cytosol. 2-hydroxy-6-ketonona-2,4-dienedioic acid hydrolase (EC 3.7.1.14), encoded by mhpC [ECED1_0377]. MetaNetX MNXR138518.
- Arbutin 6-phosphate + H2O → D-Glucose 6-phosphate + Hydroquinone in the cytosol. Arbutin 6-phosphate glucohydrolase (EC 3.2.1.86), encoded by bglA [ECED1_3360]. MetaNetX MNXR95165.
- 2,5-diketo-D-gluconate + H+ + NADPH → 2-Dehydro-L-gulonate + NADP+ in the cytosol. 2,5-diketo-D-gluconate reductase, encoded by dkgB [ECED1_0212] or dkgA [ECED1_3662]. MetaNetX MNXR97489.
- 2-Dehydro-L-gulonate + H+ + NADH → D-Gluconate + NAD+ in the cytosol. 2-Dehydro-L-gulonate reductase to gluconate (NADH), encoded by tiaE [ECED1_4238]. MetaNetX MNXR94785.
- 5-Dehydro-D-gluconate + H+ + NADPH ⇌ D-Gluconate + NADP+ in the cytosol. 5-dehydro-D-gluconate reductase (EC 1.1.1.69), encoded by idnO [ECED1_5120]. Rhea 23937, 23939; KEGG R01740; MetaNetX MNXR95065.
- ATP + D-Gluconate → 6-Phospho-D-gluconate + ADP + H+ in the cytosol. Gluconokinase (EC 2.7.1.12), encoded by idnK [ECED1_5122] or gntK [ECED1_4111]. Rhea 19434, 19436; KEGG R01737; MetaNetX MNXR100390.
- 2-Dehydro-L-gulonate + H+ + NADPH → D-Gluconate + NADP+ in the cytosol. 2-Dehydro-L-gulonate reductase to gluconate (NADPH), encoded by tiaE [ECED1_4238]. MetaNetX MNXR94786.
- 2-Dehydro-L-gulonate + H+ + NADH → L-Idonate + NAD+ in the cytosol. 2-dehydro-L-gulonate reductase (NADH), encoded by tiaE [ECED1_4238]. MetaNetX MNXR94787.
- 5-Dehydro-D-gluconate + H+ + NADH ⇌ L-Idonate + NAD+ in the cytosol. L-idonate 5-dehydrogenase (EC 1.1.1.264, 1.1.1.366), encoded by idnD [ECED1_5121]. Rhea 21175, 21173; KEGG R05683; MetaNetX MNXR100801.
- 2-Dehydro-L-gulonate + H+ + NADPH → L-Idonate + NADP+ in the cytosol. 2-dehydro-L-gulonate reductase (NADPH), encoded by tiaE [ECED1_4238]. MetaNetX MNXR94788.
- 2,5-diketo-D-gluconate + H+ + NADH → 5-Dehydro-D-gluconate + NAD+ in the cytosol. 2,5-diketo-D-gluconate reductase (NADH), encoded by tiaE [ECED1_4238]. Rhea 30103, 30105; MetaNetX MNXR97490.
- 5-Dehydro-D-gluconate + H+ + NADPH → L-Idonate + NADP+ in the cytosol. L-indonate 5-dehydrogenase (NADP) (EC 1.1.1.264), encoded by idnD [ECED1_5121]. Rhea 21176, 21179; KEGG R05684; MetaNetX MNXR100802.
- 2,5-diketo-D-gluconate + H+ + NADPH → 5-Dehydro-D-gluconate + NADP+ in the cytosol. 2,5-diketo-D-gluconate reductase (NADPH) (EC 1.1.1.215), encoded by tiaE [ECED1_4238]. Rhea 27637, 27635; KEGG R08879; MetaNetX MNXR97491.
- 2,3-Dioxo-L-gulonate + H+ + NADH → 3-Dehydro-L-gulonate + NAD+ in the cytosol. 2,3 dioxo-L-gulonate reductase (EC 1.1.1.130), encoded by yiaK [ECED1_4263]. Rhea 21927, 21925; KEGG R02637; MetaNetX MNXR97688.
- 3-Dehydro-L-gulonate + ATP → 3-keto-L-gulonate-6-phosphate + ADP + H+ in the cytosol. 3-keto-L-gulonate kinase (EC 2.7.1.53), encoded by lyxK [ECED1_4269]. Rhea 28222, 28223; KEGG R07127; MetaNetX MNXR94909.
- Cytidine + H2O → Cytosine + D-Ribose in the cytosol. Cytidine hydrolase (EC 3.2.2.3, 3.2.2.8), encoded by rihB [ECED1_2610] or rihA [ECED1_0641] or rihC [ECED1_0027]. Rhea 27958, 27959; KEGG R02137; MetaNetX MNXR97040.
- D-tartrate → H2O + Oxaloacetate in the cytosol. D(-)-tartrate dehydratase (EC 4.2.1.81), encoded by fumA [ECED1_1811]. Rhea 18289, 18291; KEGG R00340; MetaNetX MNXR97802.
- 2,3-diaminopropionate + H2O → 2 Ammonium + Pyruvate in the cytosol. 2,3-diaminopropionate amonnia lyase (EC 4.3.1.15), encoded by ygeX [ECED1_3331]. Rhea 22085, 22087; KEGG R00195; MetaNetX MNXR97138.
- Diacetylchitobiose-6-phosphate + H2O → N-Acetyl-D-glucosamine 6-phosphate + N-Acetyl-D-glucosamine in the cytosol. Diacetylchitobiose-6-phosphate hydrolase, encoded by chbF [ECED1_1936]. MetaNetX MNXR96671.
- L-Fucose ⇌ L-fuculose in the cytosol. L-fucose isomerase (EC 5.3.1.3), encoded by fucI [ECED1_3255]. MetaNetX MNXR99468.
- ATP + L-fuculose → ADP + L-Fuculose 1-phosphate + H+ in the cytosol. L-fuculokinase (EC 2.7.1.51), encoded by fucK [ECED1_3256]. Rhea 12376, 12378; KEGG R03241; MetaNetX MNXR99469.
- Glycerol 2-phosphate + H2O → Glycerol + Phosphate in the cytosol. Glycerol-2-phosphate phosphatase (EC 3.1.3.19), encoded by suhB [ECED1_2964]. Rhea 13106, 13108; KEGG R01043; MetaNetX MNXR99852.
- Glycerol 2-phosphate + H2O → Glycerol + Phosphate in the periplasm. Glycerol 2-phosphate phosphatase (periplasmic) (EC 3.1.3.19), encoded by aphA [ECED1_4780]. Rhea 13106, 13108; KEGG R01043; MetaNetX MNXR99852.
- D-Galactarate → 5-Dehydro-4-deoxy-D-glucarate + H2O in the cytosol. Galactarate dehydratase (EC 4.2.1.42), encoded by garD [ECED1_3790]. Rhea 16008, 16006; KEGG R05608; MetaNetX MNXR99955.
- 5-Dehydro-4-deoxy-D-glucarate → 2-Hydroxy-3-oxopropanoate + Pyruvate in the cytosol. 5-dehydro-4-deoxyglucarate aldolase (EC 4.1.2.20), encoded by garL [ECED1_3787]. Rhea 27727, 27726; KEGG R02754; MetaNetX MNXR100219.
- 2-Hydroxy-3-oxopropanoate + H+ + NADH ⇌ (R)-Glycerate + NAD+ in the cytosol. Tartronate semialdehyde reductase (EC 1.1.1.60), encoded by glxR [ECED1_0529] or garR [ECED1_3786]. Rhea 18846, 18845; KEGG R01745; MetaNetX MNXR100682.
- L-Galactonate + NAD+ → H+ + NADH + D-Tagaturonate in the cytosol. L-galactonate oxidoreductase (EC 1.1.1.), encoded by yjjN [ECED1_5226]. Rhea 30184, 30186; MetaNetX MNXR99956.
- D-Galacturonate ⇌ D-Tagaturonate in the cytosol. Glucuronate isomerase (D-galacturonate) (EC 5.3.1.12), encoded by uxaC [ECED1_3759]. KEGG R01983; MetaNetX MNXR100469.
- D-Altronate + NAD+ ⇌ H+ + NADH + D-Tagaturonate in the cytosol. Tagaturonate reductase (EC 1.1.1.58), encoded by uxaB [ECED1_1653]. Rhea 17816, 17814; KEGG R02555; MetaNetX MNXR104710.
- ATP + D-Fructose 1-phosphate → ADP + D-Fructose 1,6-bisphosphate + H+ in the cytosol. Fructose-1-phosphate kinase (EC 2.7.1.56), encoded by fruK [ECED1_2616]. Rhea 14216, 14213; MetaNetX MNXR99652.
- D-Galactonate → 2-Dehydro-3-deoxy-D-galactonate + H2O in the cytosol. Galactonate dehydratase (EC 4.2.1.140, 4.2.1.6), encoded by dgoD [ECED1_4383]. Rhea 18651, 18652; KEGG R03033; MetaNetX MNXR99957.
- 2-Dehydro-3-deoxy-D-galactonate + ATP → 2-Dehydro-3-deoxy-D-galactonate 6-phosphate + ADP + H+ in the cytosol. 2-dehydro-3-deoxygalactonokinase (EC 2.7.1.58, 2.7.1.178), encoded by dgoK [ECED1_4385]. Rhea 16527, 16525; KEGG R03387; MetaNetX MNXR97213.
- Beta D-Galactose → D-Galactose in the periplasm. Aldose-1-epimerase (EC 5.1.3.3), encoded by galM [ECED1_0717]. Rhea 28677, 28675; MetaNetX MNXR99987.
- H2O + Melibiose → D-Galactose + D-Glucose in the cytosol. A-galactosidase (melibiose) (EC 3.2.1.22), encoded by melA [ECED1_4853]. MetaNetX MNXR138470.
- ATP + D-Galactose ⇌ ADP + Alpha-D-Galactose 1-phosphate + H+ in the cytosol. Galactokinase (EC 2.7.1.6), encoded by wcaK [ECED1_2391] or galK [ECED1_0718]. Rhea 13556, 13554; KEGG R01092; MetaNetX MNXR99985.
- D-Glucarate → 5-Dehydro-4-deoxy-D-glucarate + H2O in the cytosol. Glucarate dehydratase (EC 4.2.1.40), encoded by gudX [ECED1_3241] or gudD [ECED1_3240]. Rhea 14574, 14576; KEGG R02752; MetaNetX MNXR100220.
- D-Glucuronate ⇌ D-Fructuronate in the cytosol. Glucuronate isomerase (D-glucuronate) (EC 5.3.1.12), encoded by uxaC [ECED1_3759]. Rhea 13051, 13050; KEGG R01482; MetaNetX MNXR100468.
- D-Mannonate + NAD+ ⇌ D-Fructuronate + H+ + NADH in the cytosol. Mannonate oxidoreductase (EC 1.1.1.57), encoded by uxuB [ECED1_5205]. Rhea 15729, 15732; KEGG R02454; MetaNetX MNXR101389.
- H+ + Hydroxypyruvate + NADH → (R)-Glycerate + NAD+ in the cytosol. Hydroxypyruvate reductase (NADH) (EC 1.1.1.26, 1.1.1.29, 1.1.1.81), encoded by ycdW [ECED1_1177] or tiaE [ECED1_4238]. Rhea 17906, 17907; KEGG R01388; MetaNetX MNXR100325.
- H+ + Hydroxypyruvate + NADPH → (R)-Glycerate + NADP+ in the cytosol. Hydroxypyruvate reductase (NADPH) (EC 1.1.1.79, 1.1.1.81), encoded by ycdW [ECED1_1177] or tiaE [ECED1_4238]. Rhea 18660, 18659; KEGG R01392; MetaNetX MNXR100336.
- Acetyl-CoA + Hexanoate (n-C6:0) → Acetate + Hexanoyl-CoA (n-C6:0CoA) in the cytosol. Acetyl-CoA:hexanoate-CoA transferase (EC 2.8.3.8), encoded by atoD [ECED1_2687] and atoA [ECED1_2688]. MetaNetX MNXR100751.
- H2O + Lactose → D-Galactose + D-Glucose in the cytosol. B-galactosidase (EC 3.2.1.23, 3.2.1.108), encoded by lacZ [ECED1_0372]. Rhea 10077, 10078; KEGG R06114, R01100; MetaNetX MNXR101000.
- H2O + Lactose → D-Galactose + D-Glucose in the periplasm. B-galactosidase (EC 3.2.1.23, 3.2.1.108), encoded by bglX [ECED1_2576]. Rhea 10077, 10078; KEGG R06114, R01100; MetaNetX MNXR101000.
- 6,7-Dihydropteridine + 3 H+ + NADPH → NADP+ + 5,6,7,8-tetrahydropteridine in the cytosol. Dihydropteridine reductase (EC 1.5.1.34), encoded by nfnB [ECED1_0570]. Rhea 17867, 17866; KEGG R07355; MetaNetX MNXR97443. Closed in the default model.
- 6,7-Dihydropteridine + 3 H+ + NADH → NAD+ + 5,6,7,8-tetrahydropteridine in the cytosol. Dihydropteridine reductase (NADH) (EC 1.5.1.34), encoded by nfnB [ECED1_0570]. Rhea 17871, 17869; KEGG R07354; MetaNetX MNXR97444. Closed in the default model.
- D-Mannonate → 2-Dehydro-3-deoxy-D-gluconate + H2O in the cytosol. D-mannonate hydrolyase (EC 4.2.1.8), encoded by uxuA [ECED1_5204]. Rhea 20098, 20097; KEGG R05606; MetaNetX MNXR138624.
- 2-Oxobutanoate + CoA → Formate + Propanoyl-CoA in the cytosol. 2-Oxobutanoate formate lyase (EC 2.3.1.54), encoded by ((pflA [ECED1_0929] and tdcE [ECED1_3779]) and yfiD [ECED1_3010]) or (pflA [ECED1_0929] and tdcE [ECED1_3779]). Rhea 28055, 28056; KEGG R06987; MetaNetX MNXR102135.
- Formyl-CoA(4-) + Oxalate ⇌ Formate + Oxalyl-CoA in the cytosol. Formyl-CoA Transferase (EC 2.8.3.16), encoded by frc [ECED1_2821]. Rhea 16546, 16545; KEGG R07290; MetaNetX MNXR99616.
- H+ + Oxalyl-CoA → CO2 + Formyl-CoA(4-) in the cytosol. Oxalyl-CoA decarboxylase (EC 4.1.1.8), encoded by oxc [ECED1_2820]. Rhea 19335, 19336; KEGG R01908; MetaNetX MNXR102239.
- 6 H2O + Myo-Inositol hexakisphosphate → Myo-Inositol + 6 Phosphate in the periplasm. Phytase (periplasm), encoded by appA [ECED1_1064]. MetaNetX MNXR102659.
- 2-Phosphoglycolate + H2O → Glycolate + Phosphate in the cytosol. Phosphoglycolate phosphatase (EC 3.1.3.18), encoded by gph [ECED1_4043]. Rhea 14369, 14371; KEGG R01334; MetaNetX MNXR102543.
- D-Mannose 1-phosphate ⇌ D-Mannose 6-phosphate in the cytosol. Phosphomannomutase (EC 5.4.2.8), encoded by cpsG [ECED1_2394]. Rhea 11141, 11143; KEGG R01818; MetaNetX MNXR101729.
- H2O + D-Mannose 6-phosphate → D-Mannose + Phosphate in the cytosol. Mannose 6-phosphate phosphatase, encoded by ybiV [ECED1_0786]. Rhea 28556, 28557; MetaNetX MNXR101671.
- ATP + D-Mannose → ADP + H+ + D-Mannose 6-phosphate in the cytosol. Hexokinase (D-mannose:ATP) (EC 2.7.1.1, 2.7.1.7), no gene assigned. Rhea 11028, 11030; KEGG R01326; MetaNetX MNXR95795.
- 2-Deoxy-D-ribose 1-phosphate ⇌ 2-Deoxy-D-ribose 5-phosphate in the cytosol. Phosphopentomutase 2 (deoxyribose) (EC 5.4.2.7), encoded by deoB [ECED1_5254]. Rhea 25208, 27660; KEGG R02749; MetaNetX MNXR103116.
- 2-Deoxy-D-ribose 5-phosphate → Acetaldehyde + Glyceraldehyde 3-phosphate in the cytosol. Deoxyribose-phosphate aldolase (EC 4.1.2.4), encoded by deoC [ECED1_5252]. Rhea 12823, 12822; KEGG R01066; MetaNetX MNXR97787.
- ATP + Alpha-D-Ribose 1-phosphate → ADP + H+ + D-Ribose 1,5-bisphosphate in the cytosol. Ribose 1-phosphokinase, no gene assigned. Rhea 29776, 29775; MetaNetX MNXR103408.
- ATP + D-Ribose 1,5-bisphosphate → ADP + 5-Phospho-alpha-D-ribose 1-diphosphate in the cytosol. Ribose-1,5-bisphosphokinase (EC 2.7.4.23), encoded by phnN [ECED1_4829]. Rhea 20110, 20111; KEGG R06836; MetaNetX MNXR103407.
- H2O + Alpha-D-Ribose 5-phosphate → Phosphate + D-Ribose in the periplasm. Ribose 5-phosphate phosphatase, encoded by aphA [ECED1_4780]. MetaNetX MNXR103410.
- L-Rhamnose ⇌ L-Rhamnulose in the cytosol. L-rhamnose isomerase (EC 5.3.1.14), encoded by rhaA [ECED1_4604]. Rhea 23161, 23163; KEGG R02437; MetaNetX MNXR104038.
- ATP + L-Rhamnulose → ADP + H+ + L-Rhamnulose 1-phosphate in the cytosol. Rhamnulokinase (EC 2.7.1.5), encoded by rhaB [ECED1_4605]. Rhea 20119, 20117; KEGG R03014; MetaNetX MNXR104039.
- L-tartrate → H2O + Oxaloacetate in the cytosol. L(+)-tartrate dehydratase (EC 4.2.1.32), encoded by ttdA [ECED1_3730] and ttdB [ECED1_3731]. Rhea 15413, 15416; KEGG R00339; MetaNetX MNXR104718.
- L-Lyxose → L-Xylulose in the cytosol. Lyxose isomerase (EC 5.3.1.-), encoded by rhaA [ECED1_4604]. KEGG R01906; MetaNetX MNXR138561.
- ATP + L-Xylulose → ADP + H+ + L-Xylulose 5-phosphate in the cytosol. L-xylulokinase (EC 2.7.1.53), encoded by araB [ECED1_0062] or lyxK [ECED1_4269]. Rhea 18871, 18872; KEGG R01901; MetaNetX MNXR138925.
- 2-Oxoglutarate + O2 + Taurine → Aminoacetaldehyde + CO2 + H+ + Sulfite + Succinate in the cytosol. Taurine dioxygenase (EC 1.14.11.17), encoded by tauD [ECED1_0395]. Rhea 15909, 15910; KEGG R05320; MetaNetX MNXR104730.
- D-Malate + NAD+ → CO2 + NADH + Pyruvate in the cytosol. Malate decarboxylating oxidoreductase (decarboxylating) (EC 1.1.1.83), encoded by dmlA. Rhea 18366, 18365; KEGG R00215; MetaNetX MNXR101339.
- H2O + UDP-N-acetyl-D-galactosamine → N-Acetyl-D-galactosamine 1-phosphate + 2 H+ + UMP in the periplasm. UDP-N-acetyl-D-galactosamine pyrophosphohydrolase (periplasm) (EC 3.6.1.45), encoded by ushA [ECED1_0504]. MetaNetX MNXR105017.
- N-Acetyl-D-galactosamine 1-phosphate + H2O → N-Acetyl-D-galactosamine + Phosphate in the periplasm. N-acetyl-D-galactosamine 1-phosphatase (periplasm) (EC 3.1.3.10), no gene assigned. MetaNetX MNXR95233.
- H2O + UDP-N-acetyl-D-glucosamine → N-Acetyl-D-glucosamine 1-phosphate + 2 H+ + UMP in the periplasm. UDP-N-acetyl-D-glucosamine pyrophosphohydrolase (periplasm) (EC 3.6.1.45), encoded by ushA [ECED1_0504]. MetaNetX MNXR105020.
- N-Acetyl-D-glucosamine 1-phosphate + H2O → N-Acetyl-D-glucosamine + Phosphate in the periplasm. N-acetyl-D-glucosamine 1-phosphatase (periplasm) (EC 3.1.3.10), no gene assigned. MetaNetX MNXR95245.
- H2O + UDPgalactose → Alpha-D-Galactose 1-phosphate + 2 H+ + UMP in the periplasm. UDPgalactose pyrophosphohydrolase (EC 3.6.1.45), encoded by ushA [ECED1_0504]. MetaNetX MNXR105060.
- H2O + UDPglucose → D-Glucose 1-phosphate + 2 H+ + UMP in the periplasm. UDPglucose pyrophosphohydrolase (EC 3.6.1.8, 3.6.1.45, 3.6.1.9), encoded by ushA [ECED1_0504]. Rhea 29558, 29557; KEGG R00287; MetaNetX MNXR143430.
- H2O + UDP-D-glucuronate → D-Glucuronate 1-phosphate + 2 H+ + UMP in the periplasm. UDP-D-glucuronate pyrophosphohydrolase (periplasm), encoded by ushA [ECED1_0504]. Rhea 29562, 29559; MetaNetX MNXR105055.
- D-Glucuronate 1-phosphate + H2O → D-Glucuronate + Phosphate in the periplasm. Glucuronate 1-phosphate phosphatase (periplasm), no gene assigned. MetaNetX MNXR100480.
- H2O + Uridine → D-Ribose + Uracil in the cytosol. Uridine hydrolase (EC 3.2.2.3), encoded by rihB [ECED1_2610] or rihA [ECED1_0641] or rihC [ECED1_0027]. Rhea 15580, 15578; KEGG R01080; MetaNetX MNXR105161.
- L-Arginine + H2O → L-Citrulline + Ammonium in the cytosol. Arginine deiminase (EC 3.5.3.6), encoded by ECED1_5105. Rhea 19597, 19598; KEGG R00552; MetaNetX MNXR95941.
- Chitobiose-6-phosphate + H2O → N-Acetyl-D-glucosamine 6-phosphate + N-Acetyl-D-glucosamine in the cytosol. Chitobiose-6-phosphate hydrolase, encoded by chbF [ECED1_1936]. MetaNetX MNXR96671. Closed in the default model.
- D-Xylose ⇌ D-Xylulose in the cytosol. Xylose isomerase (EC 5.3.1.5), encoded by xylA [ECED1_4250]. Rhea 22818, 22816; KEGG R01432; MetaNetX MNXR105253.
- ATP + D-Xylulose → ADP + H+ + D-Xylulose 5-phosphate in the cytosol. Xylulokinase (EC 2.7.1.17), encoded by araB [ECED1_0062] or xylB [ECED1_4249]. Rhea 10966, 10965; KEGG R01639; MetaNetX MNXR105255.
- H2O + Salicin → 2-(Hydroxymethyl)phenol + D-Glucose in the cytosol. Salicin hydrolase (EC 3.2.1.21), encoded by ECED1_1661. MetaNetX MNXR104263.
- Cellobiose 6 phosphate → D-Glucose 6-phosphate + D-Glucose in the cytosol. Cellobiose hydrolase (EC 3.2.1.86), encoded by ECED1_1661. KEGG R06112, R00839; MetaNetX MNXR96758.
- Cellobiose → 2 D-Glucose in the cytosol. Cellobiose hydrolase (EC 3.2.1.21, 3.2.1.74), encoded by ECED1_1661. KEGG R00306, R06104; MetaNetX MNXR96241.
- D Arabinose ⇌ D-Ribulose in the cytosol. L-fucose isomerase (EC 5.3.1.3), encoded by fucI [ECED1_3255]. Rhea 13849, 13852; KEGG R01577; MetaNetX MNXR95909.
- N Acetyl D galactosamine 6 phosphate → D-Tagatose 6-phosphate in the cytosol. Galactosamine-6-phosphate isomerase, encoded by agaI [ECED1_3805]. MetaNetX MNXR95235.
- ATP + D-Tagatose 6-phosphate → ADP + H+ + D-Tagatose 1,6-biphosphate in the cytosol. Phosphofructokinase (EC 2.7.1.11, 2.7.1.144, 2.7.1.56), encoded by pfkA [ECED1_4618]. Rhea 12420, 12421; KEGG R03236; MetaNetX MNXR102509.
- Myo-Inositol + NADP+ ⇌ 2-Inosose + H+ + NADPH in the cytosol. Ketoinositol reductase, encoded by ECED1_0315 or iolG [ECED1_0304]. MetaNetX MNXR100838.
- 2-Inosose → D-2,3-Diketo 4-deoxy-epi-inositol + H2O in the cytosol. 2-Inosose dehydratase (EC 4.2.1.44), encoded by iolE [ECED1_0303]. Rhea 14065, 14067; KEGG R02782, R05659; MetaNetX MNXR137940.
- ATP + Deoxyribose → 2-Deoxy-D-ribose 5-phosphate + ADP + H+ in the cytosol. Deoxyribokinase (EC 2.7.1.15), encoded by deoK [ECED1_0326]. KEGG R02750; MetaNetX MNXR97781.
- ATP + D-Tagatose-1-phosphate → ADP + H+ + D-Tagatose 1,6-biphosphate in the cytosol. D Tagatose 1 phosphate kinase, encoded by pfkB [ECED1_1926]. MetaNetX MNXR104664.

Genes: atoD, atoA, lyxK, acs, yfeU, idnO, nanA, kdsD, gutQ, amyA, malS, rihC, frmA, aldB, alsK, rpiB, nagA, allC, tiaE, alsE, uxaA, malQ, nanK, nanE, ulaG, araA, mhpA, bglA, dkgB, dkgA, yiaK, deoC, rihB, rihA, fumA, ygeX, chbF, fucI, fucK, ygbL, fucA, ybiV, dgoK, kdgK, suhB, aphA, dgoA, gpsA, nagB, frc, garD, yjjN, fruK, dgoD, wcaK, galK, galM, melA, dhaK, dhaL, dhaH, ptsH, ptsI, maa, gldA, garL, mhpB, gudX, gudD, glpK, idnK, gntK, mak, mhpC, uxaC, mhpE, ycdW, ulaD, sgbH, idnD, lacZ, bglX, nfnB, aldA, fucO, manA, uxuB, prpD, prpB, prpC, acnB, malZ, malP, scpA, uxuA, mhpD, oxc, pflA, tdcE, yfiD, pfkA, appA, gph, yqaB, pgm, cpsG, tdcD, pta, yhfW, deoB, phnN, rbsK, rhaA, araB, ulaF, sgbE, araD, rhaB, rhaD, srlD, uxaB, ttdA, ttdB, tauD, kbaZ, kbaY, mtlD, dmlA, ushA, treC, otsB, otsA, treF, glxR, garR, galE, galT, iolE, allD, ECED1_5105, ulaE, xylA, xylB, ECED1_1661, agaI, ECED1_0315, iolG, deoK, pfkB

Subsystem: Alternate Carbon Metabolism